YWHAG: pathway-derived functional interactions
Reactome functional interaction network. Organism: Homo sapiens.

YWHAG acts on [activation, same complex, shared input] LNPEP, MAP2K1, MAP2K2.
YWHAG acts on [activation] CRTC2, SLC2A4, VAMP2.
YWHAG acts on [catalysis] RAB8A.
YWHAG acts on and is acted on by [activation, same complex, shared input] KSR1.
YWHAG acts on and is acted on by [activation] MAPK1, MAPK3.
YWHAG inhibits (-) [inhibition, same complex, shared input] TSC2.
YWHAG inhibits (-) [inhibition] PPP2CB, PPP2R5A, PPP2R5B, PPP2R5D, PPP2R5E.
YWHAG inhibits (-) and is acted on by [activation, inhibition, same complex, same reaction, shared input] RAF1.
YWHAG inhibits (-) and is acted on by [activation, inhibition] PPP2R2A, PPP2R2B.
YWHAG is acted on by [activation, same complex, same reaction, shared input] BRAF.
YWHAG is acted on by [activation, same complex] CSNK1D, CSNK1E, PPP2R1A.
YWHAG is acted on by [activation, same reaction] AKT1.
YWHAG is acted on by [activation] CSNK1A1, CSNK1G1, CSNK1G2, CSNK1G3, HRAS, KRAS, NRAS, PIN1, PPP2CA, PRKCA, RAN, SEPTIN2, XPO1.
YWHAG is acted on by [catalysis, same complex, shared input] PLK1.
YWHAG is acted on by [catalysis] PPP3CC, PPP3R1.
YWHAG is functionally linked, without direction, to [same complex, same reaction, shared input] DDIT4.
YWHAG is functionally linked, without direction, to [same complex, shared input] AHI1, AJUBA, AKT1S1, B9D1, B9D2, BAD, BORA, C2CD3, CBY1, CC2D2A, CDC25B, CDC25C, CDKN1B, CEP164, CEP83, CEP89, CTNNB1, DEPTOR, FBF1, FOXO1, FOXO3, FOXO4, HMMR, ITGA6, ITGB4, MARK4, MITF, MKS1, MLST8, MST1, MST1R, MTOR, MZT1, MZT2A, MZT2B, NEDD1, NME7, NPHP1, NPHP4, NUMA1, RAB11A, RAB3IP, RPGRIP1L, RPTOR, SCLT1, SIK1, SIK3, SNCA, TBC1D1, TCTN1, TCTN2, TCTN3, TMEM216, TMEM67, TPX2, TTBK2, TUBG1, TUBG2, TUBGCP2, TUBGCP3, TUBGCP4, TUBGCP5, TUBGCP6, YWHAE.
YWHAG is functionally linked, without direction, to [same complex] ACTR1A, AKAP9, ALMS1, AURKA, CALM3, CCP110, CDK1, CDK5RAP2, CEP131, CEP135, CEP152, CEP162, CEP192, CEP250, CEP290, CEP41, CEP43, CEP57, CEP63, CEP70, CEP72, CEP76, CEP78, CEP97, CETN2, CKAP5, CLASP1, CNTRL, CPAP, DCTN1, DCTN2, DCTN3, DYNC1H1, DYNC1I2, DYNLL1, HAUS1, HAUS2, HAUS3, HAUS4, HAUS5, HAUS6, HAUS7, HAUS8, HSP90AA1, IQCB1, KIF24, MAPRE1, NDE1, NEK2, NINL, ODF2, OFD1, PAFAH1B1, PCM1, PCNT, PLK4, PRKACA, PRKAR2B, SDCCAG8, SFI1, SSNA1, TSC1, TUBA1A, TUBA4A, TUBB, TUBB4A, TUBB4B.
YWHAG is functionally linked, without direction, to [same reaction] AKT2, AKT3.
YWHAG is functionally linked, without direction, to [shared input] KPNA1, SFN, YWHAB, YWHAH, YWHAQ, YWHAZ.
YWHAG is inhibited by (-) [inhibition, same complex, shared input] TBC1D4.